Insight into the Relationship between Oral Microbiota and the Inflammatory Bowel Disease
Insight into the Relationship between Oral Microbiota and the Inflammatory Bowel Disease. Yimin Han, et al. Microorganisms. 2022 Sep;10(9):1868. PMC9505529, F3a

Specific oral pathogenic microorganisms and underlying mechanism patterns in IBD. (a) In addition to activating the IL-17F/NF-κB pathway, F. nucleatum can also damage the integrity of intestinal epithelium by regulating the expression and distribution of tight junction proteins zonula occludens-1 and occluding, and promoting proinflammatory cytokine production to exacerbate IBD. P. gingivalis can secrete proteases, gingipains, detaching intestinal mucus by degrading ZO-1, inactivating quite a few vital pro-inflammatory mediators made by DCs and/or T cells, which may alter the local immune microenvironment. In addition, P. gingivalis itself can induce a semi-TH2-like response, increasing the Th17/Treg ratio in the colon as well as impacting the composition of gut microbiota, and decrease gut-barrier function through reducing the expression of TJP-1 and occluding. (b) AICC attaches to and invades host intestinal epithelial cells, triggering the host cell to produce IL-8, IL-12, and IFN-γto maintain its own survival by inhibiting the autophagy pathway. AToCC enables the secretion of Zot, which targets the tight junctions of epithelial cells to damage the intestinal epithelial barrier, induces host cell apoptosis and the epithelial production of TNF-α and IL-8, and upregulates the production of TNF-α in THP-1 macrophage-like cells. In addition, a specific strain of C. concisus enables the upregulation of the neutrophil-adherence molecule CD11b. (c) K. pneumoniae, a Gram-negative bacterium, can reside in the gut, downregulate the expression of TJP, claudin-1, and ZO-1, and increase the activity of mucosal macrophages to secrete proinflammatory cytokines, like IL-1, IL-6, and TNF-α, to trigger gut inflammation. K. pneumoniae activates Th1 response via stimulation of TLR-4 and presentation of OmpX by DC, and further amplifies Th1 response by activating epithelial cells to produce IL-18 through TLR-4. Moreover, periodontitis caused by K. pneumoniae results in oral pathobiont-reactive Th17 cells being generated in the oral cavity, which can be transferred to the inflamed gut along the lymph node to induce colitis.
